Pathway figure: Levels of regulation of the biosynthesis of secondary metabolites (SMs) in fungi
Paper: Fungal BGCs for Production of Secondary Metabolites: Main Types, Central Roles in Strain Improvement, and Regulation According to the Piano Principle. Alexander A. Zhgun, et al. Int J Mol Sci. 2023 Jul;24(13). PMC10342363, F5
Candidate Homo sapiens genes, from OCR of the figure and alias matching: SETD1A, ENAM, PACC1, APP, AAAS, AAA1, YAP1

Caption: Levels of regulation of the biosynthesis of secondary metabolites (SMs) in fungi. (a) A particular gene from a biosynthetic gene cluster (BGC) is “silent” under normal physiological conditions, in the absence of a stimulating effect from the regulatory system. The absence of their transcription is associated both with the absence of the necessary transcription factors and with the functional state of these loci, which are in the form of heterochromatin. (b) The activation of a gene from the BGC as a result of coordinated regulation at the levels of (i) pathway-specific, (ii) cross-cluster, (iii) global cell, and (iv) global secondary metabolism (at the epigenetic level), (v) mediated by regulatory molecules. The antibiotic penicillin G is given as an example of a SM synthesized due to BGC activation. Green and purple arrows show transcription factor binding sites, curved cyan arrow indicates the start of transcription. Cross symbols on these arrows indicate that binding sites are not available for transcription factors. Pathway-specific regulators: ApdR—Zn(II)2Cys6 regulator for aspyridone A and B BGC (PKS/NRPS hybrid); FsqA—Zn(II)2Cys6 regulator for fumisoquin BGC (NRPS); FmpR—Zn(II)2Cys6 regulator for fumipyrrole BGC (NRPS); CicD—regulator with Myb-like DNA-binding domain for cichorine BGC (PKS); AntN—Zn(II)2Cys6 regulator for aspercryptin BGC (NRPS); XanC—bZIP transcription factor for xanthocillin BGC (isocyanide synthase); GliZ—Zn(II)2Cys6 regulator for gliotoxin BGC (NRPS); LaeA—Zn(II)2Cys6 regulator for lovastatin BGC (PKS). Cross-cluster regulators: PbcR—Zn(II)2Cys6 regulator for ent-pimara-8(14),15-diene BGC (terpenoid), which also downregulates penicillin cluster, two putative PKS clusters, and one putative NRPS cluster and upregulates one siderophore BGC; PexanC—bZIP transcription factor for upregulation of xanthocillin BGC, which also upregulates citrinin BGC; ScpR—transcription factor with C2H2-type zinc finger for upregulation of fellutamide B BGC (NRPS), which also upregulates asperfuranone BGC (PKS); RglT—Zn(II)2Cys6 transcription factor, whose gene is localized outside the gliotoxin BGC (NRPS), for which it is a positive regulator; CefR transcription factor with nuclear targeting signal that downregulates some genes from “early” beta-lactams BGC (NRPS) and upregulates some genes from “late” beta-lactams BGC. Global regulators: CreA (Cre1)—C2H2-type zinc finger transcription factor for glucose catabolite regulation; PacC—C2H2-type transcription factor with three zinc fingers for pH regulation; Nre (or AreA)—GATA transcription factor with single Cys4 zinc finger for nitrogen regulation; Ada1—C2H2-type transcription factor for control of asexual development; Yap1—bZIP-containing transcription factor for antioxidant response; HapB, HapC, and HapE—transcription factors from CCAAT-binding complex for regulation of redox status and iron starvation; CPCR1—RFX transcription factor for morphological development; AcFKH1—forkhead transcription factor for regulation of morphogenesis. Epigenetic regulators (including global regulators of secondary metabolism). Velvet complex: LaeA—S-adenosylmethionine-dependent histone methylase for chromatin remodeling; VelA (VeA), VelB, VelC, and VosA—components of so-called velvet complex with velvet domain for interacting with each other and with LaeA in the fungal nucleus. COMPASS complex—complex associated with Set1: Set1—histone-lysine N-methyltransferase (H3 lysine-4-specific). Mediators: sRNA—small non-coding RNA; PA—polyamine; SM—secondary metabolite
